Pathway: glycolysis
Organism: Haemophilus influenzae (strain ATCC 51907 / DSM 11121 / KW20 / Rd)

Class: Carbohydrate degradation

Sub-pathway: D-glyceraldehyde 3-phosphate and glycerone phosphate from D-glucose
Step 2 of 4: Glucose-6-phosphate isomerase, gene pgi (HI_1576), UniProt P44312, EC 5.3.1.9
  alpha-D-glucose 6-phosphate = beta-D-fructose 6-phosphate [RHEA:11816]
  Location: Cytoplasm
  Function: Catalyzes the reversible isomerization of glucose-6-phosphate to fructose-6-phosphate.
  Evidence for the pathway: by sequence model
Step 3 of 4: ATP-dependent 6-phosphofructokinase, gene pfkA (HI_0982), UniProt P43863, EC 2.7.1.11
  beta-D-fructose 6-phosphate + ATP = beta-D-fructose 1,6-bisphosphate + ADP + H(+) [RHEA:16109]
  Cofactors: Mg(2+)
  Regulation: Allosterically activated by ADP and other diphosphonucleosides, and allosterically inhibited by phosphoenolpyruvate.
  Location: Cytoplasm
  Evidence for the pathway: by sequence model
Step 4 of 4: Fructose-bisphosphate aldolase, gene fba (HI_0524), UniProt P44429, EC 4.1.2.13
  beta-D-fructose 1,6-bisphosphate = D-glyceraldehyde 3-phosphate + dihydroxyacetone phosphate [RHEA:14729]
  Cofactors: Zn(2+)

Sub-pathway: D-glyceraldehyde 3-phosphate from glycerone phosphate
Step 1 of 1: Triosephosphate isomerase, gene tpiA (HI_0678), UniProt P43727, EC 5.3.1.1
  D-glyceraldehyde 3-phosphate = dihydroxyacetone phosphate [RHEA:18585]
  Location: Cytoplasm
  Evidence for the pathway: by sequence model

Sub-pathway: pyruvate from D-glyceraldehyde 3-phosphate
Step 1 of 5: Glyceraldehyde-3-phosphate dehydrogenase, gene gapA (HI_0001), UniProt P44304, EC 1.2.1.12
  D-glyceraldehyde 3-phosphate + phosphate + NAD(+) = (2R)-3-phospho-glyceroyl phosphate + NADH + H(+) [RHEA:10300]
  Location: Cytoplasm
  Evidence for the pathway: curator inference
Step 2 of 5: Phosphoglycerate kinase, gene pgk (HI_0525), UniProt P43726, EC 2.7.2.3
  (2R)-3-phosphoglycerate + ATP = (2R)-3-phospho-glyceroyl phosphate + ADP [RHEA:14801]
  Location: Cytoplasm
Step 3 of 5: 2,3-bisphosphoglycerate-dependent phosphoglycerate mutase, gene gpmA (HI_0757), UniProt P44865, EC 5.4.2.11
  (2R)-2-phosphoglycerate = (2R)-3-phosphoglycerate [RHEA:15901]
  Evidence for the pathway: by sequence model
Step 4 of 5: Enolase, gene eno (HI_0932), UniProt P43806, EC 4.2.1.11
  (2R)-2-phosphoglycerate = phosphoenolpyruvate + H2O [RHEA:10164]
  Cofactors: Mg(2+)
  Location: Cytoplasm. Secreted. Cell surface
  Function: Catalyzes the reversible conversion of 2-phosphoglycerate (2-PG) into phosphoenolpyruvate (PEP). It is essential for the degradation of carbohydrates via glycolysis.
  Evidence for the pathway: by sequence model
Step 5 of 5: Pyruvate kinase, gene pykA (HI_1573), UniProt P43924, EC 2.7.1.40
  pyruvate + ATP = phosphoenolpyruvate + ADP + H(+) [RHEA:18157]
  Cofactors: Mg(2+), K(+)
  Regulation: Allosterically activated by AMP and by several sugar phosphates. Belongs to type II PK (By similarity).
